A compound

[Properties]
- Formula: C28H46O
- Exact mass: 398.3549
- Mol weight: 398.66

[Reactions]
- 24-epi-Campesterol + NADPH + H+ + Oxygen <=> this compound + NADP+ + 2 H2O (R11097, EC 1.14.19.41)

[Pathways]
- Steroid biosynthesis (map00100)
- Metabolic pathways (map01100)
- Biosynthesis of secondary metabolites (map01110)

[Classification]
- Lipids > ST  Sterol lipids > ST01 Sterols > ST0103 Ergosterols and C24-methyl derivatives
- Phytochemical compounds > Terpenoids > Steroids > Ergostane

The compound described above: Brassicasterol
KEGG compound C08813
Also called: (3beta,22E)-Ergosta-5,22-dien-3-ol

[Cross-references]
- CAS: 474-67-9
- PubChem: 11006
- LIPIDMAPS: LMST01030098
- KNApSAcK: C00003646
- NIKKAJI: J12.044H
